Wnt6
Organism: Mus musculus
Protein name: Protein Wnt-6

Ligands in cell-cell communication lists:
A0A0R4J001: listed by OmniPath ligrecextra; inhibition
B1ASC1: listed by OmniPath ligrecextra; stimulation
Cer1 (Cerberus): listed by OmniPath ligrecextra; inhibition
Dkk1 (Dickkopf-related protein 1): listed by OmniPath ligrecextra; inhibition; PMID 11448771, 17804805, 22807036
Dkk2 (Dickkopf-related protein 2): listed by OmniPath ligrecextra; inhibition
Dkk4 (Dickkopf-related protein 4): listed by OmniPath ligrecextra; inhibition
Draxin (Draxin): listed by OmniPath ligrecextra; inhibition
Frzb (Secreted frizzled-related protein 3): listed by OmniPath ligrecextra; inhibition
Igfbp4 (Insulin-like growth factor-binding protein 4): listed by OmniPath ligrecextra; inhibition
Notum (Palmitoleoyl-protein carboxylesterase NOTUM): listed by OmniPath ligrecextra; inhibition
Porcn (Protein-serine O-palmitoleoyltransferase porcupine): listed by OmniPath ligrecextra; stimulation; PMID 10866835
Rspo2 (R-spondin-2): listed by OmniPath ligrecextra; stimulation
Rspo3 (R-spondin-3): listed by OmniPath ligrecextra; stimulation
Rspo4 (R-spondin-4): listed by OmniPath ligrecextra; stimulation
Serpinf1 (Pigment epithelium-derived factor): listed by OmniPath ligrecextra; inhibition
Sfrp1 (Secreted frizzled-related protein 1): listed by OmniPath ligrecextra; inhibition
Sfrp2 (Secreted frizzled-related protein 2): listed by OmniPath ligrecextra; inhibition
Sfrp4 (Secreted frizzled-related sequence protein 4): listed by OmniPath ligrecextra; inhibition
Sost (Sclerostin): listed by OmniPath ligrecextra; inhibition
Sostdc1 (Sclerostin domain-containing protein 1): listed by OmniPath ligrecextra; inhibition
Wif1 (Wnt inhibitory factor 1): listed by OmniPath ligrecextra; inhibition